Participants:
- a ganglioside Ac-O-9-GT3 [α-N-acetyl-9-O-acetylneuraminosyl-(2→8)-N-acetyl-α-neuraminosyl-(2→8)-N-acetyl-α-neuraminosyl-(2→3)-β-D-galactosyl-(1→4)-β-D-glucosyl-(1↔1')-ceramide(3−)]: CHEBI:142349; formula C51H77N4O38R2, charge -3; SMILES [1*][C@@H](O)[C@H](CO[C@@H]1O[C@H](CO)[C@@H](O[C@@H]2O[C@H](CO)[C@H](O)[C@H](O[C@]3(C(=O)[O-])C[C@H](O)[C@@H](NC(C)=O)[C@H]([C@H](O)[C@@H](CO)O[C@]4(C(=O)[O-])C[C@H](O)[C@@H](NC(C)=O)[C@H]([C@H](O)[C@@H](CO)O[C@]5(C(=O)[O-])C[C@H](O)[C@@H](NC(C)=O)[C@H]([C@H](O)[C@H](O)COC(C)=O)O5)O4)O3)[C@H]2O)[C@H](O)[C@H]1O)NC([2*])=O
- UDP-N-acetyl-alpha-D-galactosamine [UDP-N-acetyl-α-D-galactosamine(2−)]: CHEBI:67138; formula C17H25N3O17P2, charge -2; SMILES CC(=O)N[C@H]1[C@@H](OP(=O)([O-])OP(=O)([O-])OC[C@H]2O[C@@H](n3ccc(=O)[nH]c3=O)[C@H](O)[C@@H]2O)O[C@H](CO)[C@H](O)[C@@H]1O
- a ganglioside Ac-O-9-GT2 [ganglioside Ac-O-9-GT2(3−)]: CHEBI:232165; formula C59H90N5O43R2, charge -3; SMILES *C(=O)N[C@@H](CO[C@@H]1O[C@H](CO)[C@@H](O[C@@H]2O[C@H](CO)[C@H](O[C@@H]3O[C@H](CO)[C@H](O)[C@H](O)[C@H]3NC(C)=O)[C@H](O[C@]3(C(=O)[O-])C[C@H](O)[C@@H](NC(C)=O)[C@H]([C@H](O)[C@@H](CO)O[C@]4(C(=O)[O-])C[C@H](O)[C@@H](NC(C)=O)[C@H]([C@H](O)[C@@H](CO)O[C@]5(C(=O)[O-])C[C@H](O)[C@@H](NC(C)=O)[C@H]([C@H](O)[C@H](O)COC(C)=O)O5)O4)O3)[C@H]2O)[C@H](O)[C@H]1O)[C@@H](*)O
- UDP [UDP(3−)]: CHEBI:58223; formula C9H11N2O12P2, charge -3; SMILES O=c1ccn([C@@H]2O[C@H](COP(=O)([O-])OP(=O)([O-])[O-])[C@@H](O)[C@H]2O)c(=O)[nH]1
- H(+) [hydron]: CHEBI:15378; formula H, charge 1; SMILES [H+]
Reaction SMILES (left to right): [1*][C@@H](O)[C@H](CO[C@@H]1O[C@H](CO)[C@@H](O[C@@H]2O[C@H](CO)[C@H](O)[C@H](O[C@]3(C(=O)[O-])C[C@H](O)[C@@H](NC(C)=O)[C@]([H])([C@H](O)[C@@H](CO)O[C@]4(C(=O)[O-])C[C@H](O)[C@@H](NC(C)=O)[C@]([H])([C@H](O)[C@@H](CO)O[C@]5(C(=O)[O-])C[C@H](O)[C@@H](NC(C)=O)[C@]([H])([C@H](O)[C@H](O)COC(C)=O)O5)O4)O3)[C@H]2O)[C@H](O)[C@H]1O)NC([2*])=O.CC(=O)N[C@H]1[C@@H](OP(=O)([O-])OP(=O)([O-])OC[C@H]2O[C@@H](N3C=CC(=O)NC3=O)[C@H](O)[C@@H]2O)O[C@H](CO)[C@H](O)[C@@H]1O>>*C(=O)N[C@@H](CO[C@@H]1O[C@H](CO)[C@@H](O[C@@H]2O[C@H](CO)[C@H](O[C@@H]3O[C@H](CO)[C@H](O)[C@H](O)[C@H]3NC(C)=O)[C@H](O[C@]3(C(=O)[O-])C[C@H](O)[C@@H](NC(C)=O)[C@]([H])([C@H](O)[C@@H](CO)O[C@]4(C(=O)[O-])C[C@H](O)[C@@H](NC(C)=O)[C@]([H])([C@H](O)[C@@H](CO)O[C@]5(C(=O)[O-])C[C@H](O)[C@@H](NC(C)=O)[C@]([H])([C@H](O)[C@H](O)COC(C)=O)O5)O4)O3)[C@H]2O)[C@H](O)[C@H]1O)[C@@H](*)O.O=C1C=CN([C@@H]2O[C@H](COP(=O)([O-])OP(=O)([O-])[O-])[C@@H](O)[C@H]2O)C(=O)N1.[H+]
Status: preliminary, chemically balanced.

These participants make up RHEA:82287: a ganglioside Ac-O-9-GT3 + UDP-N-acetyl-alpha-D-galactosamine = a ganglioside Ac-O-9-GT2 + UDP + H(+)
Comment: B4GALNT1 catalyzes the transfer of GalNAc to GT3 producing GT2, it could also use the acetylated GT3 (Ac-O-9-GT3) as substrate and produce the acetylated GT2 (Ac-O-9-GT2).
General form of 1 reaction(s):
- a ganglioside Ac-O-9-GT3 (d18:1(4E)) + UDP-N-acetyl-alpha-D-galactosamine = a ganglioside Ac-O-9-GT2 (d18:1(4E)) + UDP + H(+) (RHEA:82283)
